HPS3 (Homo sapiens): relations recorded in Recon X
Pathway Commons derived these pairs by rule from the database's reactions. Any PMIDs belong to those reactions, and may not test the pair.

HPS3 catalyses a step that follows the step catalysed by CYBRD1 [PMID 2154449, 9162052, 9722559, 11230685, 12755454, 16405854]; SLC40A1 [PMID 2154449, 9162052, 9722559, 16405854].
HPS3 catalyses a step that precedes the step catalysed by CYBRD1 [PMID 2154449, 9162052, 9722559, 11230685, 12755454, 16405854]; SLC11A2 [PMID 2154449, 9162052, 9722559, 16405854].
HPS3 controls consumption of iron(2+) [PMID 2154449, 9162052, 9722559, 16405854]; iron(3+) [PMID 2154449, 9162052, 9722559, 16405854].
HPS3 controls production of iron(2+) [PMID 2154449, 9162052, 9722559, 16405854]; iron(3+) [PMID 2154449, 9162052, 9722559, 16405854].